Ortholog: ectonucleotide pyrophosphatase/phosphodiesterase family member 6
KEGG ortholog K08743
Symbol: ENPP6
EC: 3.1.4.-

Reactions catalysed
* 1-(1-Alkenyl)-sn-glycero-3-phosphoethanolamine + H2O <=> 1-(1-Alkenyl)-sn-glycerol + Ethanolamine phosphate (R07380)

Pathways
* Ether lipid metabolism (map00565)
* Metabolic pathways (map01100)

Functional classification
* KEGG Orthology (KO) > Brite Hierarchies > Protein families: signaling and cellular processes > Glycosylphosphatidylinositol (GPI)-anchored proteins
* Glycosylphosphatidylinositol (GPI)-anchored proteins > Enzymes

Genes in model organisms
* Homo sapiens (human): ENPP6
* Mus musculus (house mouse): Enpp6
* Caenorhabditis elegans (nematode): T03G6.3
* Rattus norvegicus (rat): Enpp6
* Danio rerio (zebrafish): enpp6

References
* Sakagami H et al. Biochemical and molecular characterization of a novel choline-specific glycerophosphodiester phosphodiesterase belonging to the nucleotide pyrophosphatase/phosphodiesterase family. J Biol Chem 280:23084-93 (2005) doi:10.1074/jbc.M413438200
